Reaction catalysed:
- L-galactonate + NAD(+) = keto-D-tagaturonate + NADH + H(+)
Rhea reactions: L-galactonate + NAD(+) = keto-D-tagaturonate + NADH + H(+) (RHEA:30183)
Cofactors recorded on its proteins: Zn(2+) (2)
Pathways recorded on its proteins:
- Carbohydrate metabolism; galactose metabolism (1)

Swiss-Prot proteins (2 in 2 organisms):
- Escherichia coli (strain K12): lgoD (P39400)
- Phocaeicola vulgatus (strain ATCC 8482 / DSM 1447 / JCM 5826 / CCUG 4940 / NBRC 14291 / NCTC 11154) (Bacteroides vulgatus): lgaC (A6KWY5)

This is EC 1.1.1.414, L-galactonate 5-dehydrogenase.
Class: Oxidoreductases (EC 1.-.-.-) > Acting on the CH-OH group of donors (EC 1.1.-.-) > With NAD(+) or NADP(+) as acceptor (EC 1.1.1.-)
Comments:
- The enzyme, reported from the human gut bacteria Escherichia coli and Bacteroides vulgatus, participates in an L-galactonate degradation pathway.
